EC 1.4.3.14: L-lysine oxidase (BRENDA) (part 1 of 2)
Reaction: L-lysine + O2 + H2O = 6-Amino-2-oxohexanoate + NH3 + H2O2
Class: Oxidoreductases > Acting on the CH-NH2 group of donors > With oxygen as acceptor
Synonyms: AIP, apoptosis-inducing protein, L-LOX/MOG, L-lysine alpha-oxidase, L-lysine oxidase/monooxygenase, L-lysine-a-oxidase, L-lysine-alpha-oxidase, L-lysyl-alpha-oxidase, L6150, LyOx, lysine-oxidase, LysOx
BRENDA pathways: arginine metabolism; lysine metabolism
KEGG pathways: Biosynthesis of secondary metabolites; Isoquinoline alkaloid biosynthesis; Lysine degradation; Phenylalanine metabolism; Phenylalanine, tyrosine and tryptophan biosynthesis; Tropane, piperidine and pyridine alkaloid biosynthesis; Tyrosine metabolism
MetaCyc pathways: L-arginine degradation VIII (arginine oxidase pathway); L-lysine degradation II (L-pipecolate pathway); L-lysine degradation VII

Protein:
- Trichoderma aureoviride, Trichoderma harzianum, Trichoderma longibrachiatum, Trichoderma viride, no activity in Aspergillus, no activity in Fusarium, no activity in Mucor, no activity in Penicillium, no activity in Rhizopus, Marinomonas mediterranea, Sebastes schlegelii, Trichoderma cf. aureoviride, Trichoderma cf. aureoviride Rifai VKM F-4268D, Trichoderma harzianum Rifai F-180, Trichoderma viride Y244-2, Trichoderma aureoviride Rifai VKM F-4268D [Smirnova 1989, Kusakabe 1983, Danson 2002, Lucas-Elio 2006, Endo 2008, Guerrieri 2007, Arinbasarova 2012a, Arinbasarova 2012b, Shneider 2016, Amano 2015, Pokrovsky 2021, Guerrieri 2020, Senyagin 2020, Lukasheva 2020]
- Phylogenetic tree based on 16S rRNA gene sequences, overview; Rheinheimera sp., Rheinheimera sp. GR5 [Chen 2010]
- Rifai; Trichoderma harzianum, Trichoderma harzianum Rifai [Treshalina 2000, Smirnova 2000]
- Rifai BKMF-4268D; Trichoderma aureoviride [Pokrovsky 2013]
- Rifai VKM F-4268D; Trichoderma aureoviride [Krupyanko 2017, Lukasheva 2014]
- i4; Trichoderma viride, Trichoderma viride i4 [Weber 1994]
- mold, grown in wheat bran culture; Y244-2, ATCC 20536; Trichoderma viride [Kusakabe 1983, Kusakabe 1980, Kusakabe 1979a, Kusakabe 1979b]
- wheat bran culture of Ts75-2; Trichoderma pseudokoningii [Hu 1994]
- A0A0G4DCU0 (i.e. Trichoderma viride); Trichoderma viride [Kitagawa 2021]
- A0A0J9X1X3 (i.e. Trichoderma viride); Trichoderma viride [Kondo 2020]
- laao (W6JQJ6); Pseudomonas sp. AIU 813 [Trisrivirat 2020]

Reaction and mechanism:
- L-lysine + O2 + H2O = 6-amino-2-oxohexanoate + NH3 + H2O2 (the substrate specificity of Trichoderma strains changes as a function of the age of the culture and its morphological condition); Trichoderma viride, Trichoderma harzianum, Trichoderma longibrachiatum, Trichoderma aureoviride [Smirnova 1989]

Natural substrates and products:
- no activity with The L-isomers of leucine, phenylalanine, citrulline, alanine, asparagine, histidine, ornithine, glutamine, threonine, tyrosine, isoleucine, valine, as well as glycine and D-lysine; Trichoderma cf. aureoviride, Trichoderma cf. aureoviride Rifai VKM F-4268D [Arinbasarova 2012a]
- L-arginine + O2 + H2O -> 5-carbamidamido-2-oxopentanoate + NH3 + H2O2 (8.3% activity compared to L-lysine); Trichoderma cf. aureoviride, Trichoderma cf. aureoviride Rifai VKM F-4268D [Arinbasarova 2012a]
- L-lysine + O2 + H2O -> 6-amino-2-oxohexanoate + NH3 + H2O2; Trichoderma viride, Trichoderma harzianum, Trichoderma harzianum Rifai, Rheinheimera sp., Rheinheimera sp. GR5, Trichoderma cf. aureoviride, Trichoderma cf. aureoviride Rifai VKM F-4268D, Trichoderma aureoviride, Trichoderma harzianum Rifai F-180, Trichoderma viride Y244-2 [Kusakabe 1983, Treshalina 2000, Danson 2002, Chen 2010, Arinbasarova 2012b, Pokrovsky 2013, Krupyanko 2017, Lukasheva 2014, Shneider 2016, Amano 2015, Guerrieri 2020, Kitagawa 2021]
- L-lysine + O2 + H2O -> 6-amino-2-oxohexanoate + NH3 + H2O2 (also other alpha,omega-diaminomonocarboxylates and L-lysine hydroxamate are oxidized); Trichoderma viride [Kusakabe 1980]
- L-lysine + O2 + H2O -> 6-amino-2-oxohexanoate + NH3 + H2O2 (lysine metabolism); Trichoderma viride [Kusakabe 1979a, Kusakabe 1979b]
- L-lysine + O2 + H2O -> 6-amino-2-oxohexanoate + NH3 + H2O2 (most favored substrate); Trichoderma pseudokoningii [Hu 1994]
- L-lysine + O2 + H2O -> 6-amino-2-oxohexanoate + NH3 + H2O2 (preferred substrate); Trichoderma viride, Trichoderma viride i4 [Kusakabe 1979b, Weber 1994]
- L-lysine + O2 + H2O -> 6-amino-2-oxohexanoate + NH3 + H2O2 (the stereospecific enzyme oxidizes almost exclusively L-lysine); Trichoderma cf. aureoviride, Trichoderma cf. aureoviride Rifai VKM F-4268D [Arinbasarova 2012a]
- L-ornithine + O2 + H2O -> 5-amino-2-oxopentanoate + NH3 + H2O2 (5.8% activity compared to L-lysine); Trichoderma cf. aureoviride, Trichoderma cf. aureoviride Rifai VKM F-4268D [Arinbasarova 2012a]

Substrates and products:
- commercially manufactured LyOx is generally not highly selective for L-Lys among amino acids; Trichoderma viride [Endo 2008]
- no activity with L-cysteine, L-asparagine-NH2, DL-serine, DL-asparagine and DL-glutamic acid; Trichoderma viride, Trichoderma harzianum, Trichoderma longibrachiatum, Trichoderma aureoviride [Smirnova 1989]
- no activity with N-2-trifluoroacetyl-L-lysine, 6-aminocaproic acid, 1,4-diaminobutane, L-alanine, L-leucine, L-glutamic acid, L-2,7-diamino heptanoic acid, L-glutamine, and D-lysine; Trichoderma aureoviride [Krupyanko 2017]
- several amino acids, amino acid derivatives and other substances that are assumed to be possible substrates are tested; Trichoderma viride, Trichoderma viride i4 [Weber 1994]
- very low activity with DL-phenylalanine and DL-methionine; Trichoderma harzianum [Smirnova 1989]
- very low activity with DL-phenylalanine, L-histidine, L-arginine, DL-methionine and L-glycine; Trichoderma aureoviride [Smirnova 1989]
- very low activity with several other amino acids; Trichoderma viride [Smirnova 1989]
- 2,6-diaminopimelate + O2 + H2O -> ? (22% activity compared to L-lysine); Trichoderma aureoviride [Krupyanko 2017]
- L-arginine + O2 + H2O -> 5-carbamidamido-2-oxopentanoate + NH3 + H2O2 (5.8% activity compared to L-lysine); Trichoderma aureoviride [Pokrovsky 2013]
- L-arginine + O2 + H2O -> 5-guanidino-2-oxopentanoate + NH3 + H2O2; Trichoderma viride, Trichoderma pseudokoningii, Trichoderma viride i4 [Kusakabe 1980, Kusakabe 1979b, Hu 1994, Weber 1994]
- L-arginine + O2 + H2O -> 5-guanidino-2-oxopentanoate + NH3 + H2O2 (12.8% activity compared to L-lysine); Trichoderma aureoviride [Krupyanko 2017]
- L-arginine + O2 + H2O -> 5-guanidino-2-oxopentanoate + NH3 + H2O2 (6.3% activity compared to L-lysine); Trichoderma viride, Trichoderma viride Y244-2 [Amano 2015]
- L-histidine + O2 + H2O -> 3-(1H-imidazol-4-yl)-2-oxopropanoate + NH3 + H2O2; Trichoderma viride [Kusakabe 1980, Kusakabe 1979b]
- L-histidine + O2 + H2O -> 3-(1H-imidazol-4-yl)-2-oxopropanoate + NH3 + H2O2 (only 1% in comparison with L-lysine); Trichoderma viride [Weber 1994]
- L-leucine + O2 + H2O -> 4-methyl-2-oxopentanoate + NH3 + H2O2; Trichoderma viride [Danson 2002]
- L-lysine + O2 + H2O -> 6-amino-2-oxohexanoate + NH3 + H2O2; Sebastes schlegelii, Trichoderma viride, Trichoderma aureoviride, Trichoderma aureoviride Rifai VKM F-4268D [Endo 2008, Guerrieri 2007, Pokrovsky 2021, Guerrieri 2020]
- L-lysine + O2 + H2O -> 6-amino-2-oxohexanoate + NH3 + H2O2 (100% activity); Trichoderma aureoviride, Trichoderma viride, Trichoderma viride Y244-2 [Pokrovsky 2013, Amano 2015]
- L-lysine + O2 + H2O -> 6-amino-2-oxohexanoate + NH3 + H2O2 (enzymes with dual activities in a single active site: L-lysine oxidase and L-lysine monooxygenase); Pseudomonas sp. AIU 813 [Trisrivirat 2020]
- L-lysine + O2 + H2O -> 6-amino-2-oxohexanoate + NH3 + H2O2 (the mechanistic features are reported that are important for allowing the single active site of L-LOX/MOG to catalyze the two reactions of apparent monooxygenation and the oxidation of the flavoprotein oxidase); Pseudomonas sp. AIU 813 [Trisrivirat 2020]
- L-lysine + O2 + H2O -> 6-amino-2-oxohexanoate + NH3 + H2O2 (the molecular mechanism of the strict specificity for L-lysine is explained); Trichoderma viride [Kondo 2020]
- L-lysine + semicarbazide + ? -> 4-methyl-2-oxopentanoate + ?; Trichoderma viride [Danson 2002]
- L-ornithine + O2 + H2O -> 5-amino-2-oxopentanoate + NH3 + H2O2 (enzymes with dual activities in a single active site: L-lysine oxidase and L-lysine monooxygenase); Pseudomonas sp. AIU 813 [Trisrivirat 2020]
- L-ornithine + O2 + H2O -> 5-amino-2-oxopentanoic acid + NH3 + H2O2; Trichoderma viride, Trichoderma pseudokoningii, Trichoderma viride i4 [Kusakabe 1980, Kusakabe 1979b, Hu 1994, Weber 1994, Guerrieri 2007]
- L-ornithine + O2 + H2O -> 5-amino-2-oxopentanoic acid + NH3 + H2O2 (18.3% activity compared to L-lysine); Trichoderma viride, Trichoderma viride Y244-2 [Amano 2015]
- L-ornithine + O2 + H2O -> 5-amino-2-oxopentanoic acid + NH3 + H2O2 (8.3% activity compared to L-lysine); Trichoderma aureoviride [Pokrovsky 2013, Krupyanko 2017]
- L-ornithine + O2 + H2O -> 5-amino-2-oxopentanoic acid + NH3 + H2O2 (the mechanistic features are reported that are important for allowing the single active site of L-LOX/MOG to catalyze the two reactions of apparent monooxygenation and the oxidation of the flavoprotein oxidase); Pseudomonas sp. AIU 813 [Trisrivirat 2020]
- L-phenylalanine + O2 + H2O -> phenylpyruvate + NH3 + H2O2; Trichoderma viride, Trichoderma pseudokoningii [Kusakabe 1980, Kusakabe 1979b, Hu 1994, Guerrieri 2007]
- L-phenylalanine + O2 + H2O -> phenylpyruvate + NH3 + H2O2 (1.7% activity compared to L-lysine); Trichoderma viride, Trichoderma viride Y244-2 [Amano 2015]
- L-phenylalanine + O2 + H2O -> phenylpyruvate + NH3 + H2O2 (16% in comparison to L-lysine); Trichoderma viride, Trichoderma viride i4 [Weber 1994]
- L-tyrosine + O2 + H2O -> 3-(4-hydroxyphenyl)pyruvate + NH3 + H2O2; Trichoderma viride [Kusakabe 1980]
- L-tyrosine + O2 + H2O -> 4-hydroxyphenylpyruvate + NH3 + H2O2 (1.4% activity compared to L-lysine); Trichoderma viride [Amano 2015]

Cofactors:
- FAD; Trichoderma viride, Sebastes schlegelii, Trichoderma cf. aureoviride [Kusakabe 1979a, Danson 2002, Endo 2008, Guerrieri 2007, Arinbasarova 2012a, Arinbasarova 2012b, Amano 2015]
- FAD (1 mol per subunit, non-covalently bound); Trichoderma viride [Weber 1994]
- FAD (2 mol per mol of enzyme, prosthetic group); Trichoderma viride [Kusakabe 1980]
- FAD (FAD-dependent enzyme); Trichoderma aureoviride, Trichoderma viride [Pokrovsky 2021, Kondo 2020]
- FAD (FAD-dependent oxidase); Pseudomonas sp. AIU 813 [Trisrivirat 2020]
- FAD (firmly attached); Trichoderma harzianum [Treshalina 2000]

Activators (+):
- no significant effect of sugars and vitamines; Trichoderma viride [Kusakabe 1979a]
- adenine (increases enzyme production); Trichoderma viride [Kusakabe 1979a]
- glycine (increases enzyme production); Trichoderma viride [Kusakabe 1979a]
- L-glutamine (increases enzyme production); Trichoderma viride [Kusakabe 1979a]
- L-histidine (increases enzyme production); Trichoderma viride [Kusakabe 1979a]
- NaNO3 (stimulation of enzyme production); Trichoderma viride [Kusakabe 1979a]
- NH4NO3 (stimulation of enzyme production); Trichoderma viride [Kusakabe 1979a]
- purine (increases enzyme production); Trichoderma viride [Kusakabe 1979a]

Inhibitors (-):
- the L-lysine oxidase (LysOX) precursor (prLysOX) has a long N-terminal propeptide composed of 77 residues. The propeptide of prLysOX indirectly changes the active site structure to inhibit the enzyme activity. prLysOX can adopt two conformations. One is the inhibitory form, and the other is very similar to mature LysOX. The propeptide region of the latter form is disordered, and L-lysine is bound to the latter form. prLysOX can be activated quickly in response to the environmental change without proteolytic processing. The propeptide region of prLysOX does not cover the entrance nor the tunnel to the active site. In addition, the propeptide region does not directly interact with the residues involved in substrate binding or reaction. The propeptide region of prLysOX forms a positively-charged amphiphilic helix, which is inserted between the helical domain and the FAD-binding domain, and changes the structure of the helical domain. The structural change moves the active site residues, D289, F293, A552, and W553, which are important for reaction and the substrate binding. Moreover, the structural change shits T276 resulting in the removal of the water mediating the interaction between L-lysine and D392. As a result, the propeptide region of prLysOX indirectly changes the active site structure to inhibit the enzyme activity; Trichoderma viride [Kitagawa 2021]
- 1,4-diaminobutane; Trichoderma aureoviride [Krupyanko 2017]
- 1,4-diaminobutane (20% inhibition); Trichoderma viride [Weber 1994]
- 1,5-Diaminopentane (24% inhibition); Trichoderma viride [Weber 1994]
- 1,6-diaminohexane (43% inhibition); Trichoderma viride [Weber 1994]
- 6-aminocaproic acid (30% inhibition); Trichoderma viride [Weber 1994]
- 6-aminocaproic acid (most effective inhibitor); Trichoderma aureoviride [Krupyanko 2017]
- alpha-keto-zeta-aminocaproic acid; Trichoderma aureoviride [Krupyanko 2017]
- CoSO4; Trichoderma viride [Weber 1994]
- CuCl2; Trichoderma viride [Weber 1994]
- HgCl2; Trichoderma viride [Kusakabe 1980, Weber 1994]
- L-2,7-diaminoheptanoic acid; Trichoderma aureoviride [Krupyanko 2017]
- L-alanine; Trichoderma aureoviride [Krupyanko 2017]
- L-leucine; Trichoderma aureoviride [Krupyanko 2017]
- p-chloromercuribenzoate; Trichoderma viride [Kusakabe 1980, Weber 1994]
- Semicarbazide (weak competitive, reversible inhibition); Trichoderma viride [Danson 2002]
- ZnSO4; Trichoderma viride [Weber 1994]

Ki:
- 56 mM for Semicarbazide (500 mM, 10 mM L-lysine, 3% inhibition); Trichoderma viride [Danson 2002]

KM:
- 0.01015 mM for L-lysine (at pH 7.5 and 37°C); Trichoderma aureoviride [Krupyanko 2017]
- 0.013 mM for L-lysine (pH 7.4, 40°C, recombinant enzyme from Escherichia coli); Trichoderma viride [Kondo 2020]
- 0.013 mM for L-lysine (pH 7.4, 40°C, recombinant enzyme from Streptomyces lividans); Trichoderma viride [Kondo 2020]
- 0.013 mM for L-lysine (pH 7.4, 50°C, mature L-lysine oxidase); Trichoderma viride [Kitagawa 2021]
- 0.0179 mM for L-lysine (at pH and °C); Trichoderma aureoviride [Pokrovsky 2013]
- 0.026 mM for L-lysine; Trichoderma viride [Weber 1994]
- 0.027 mM for L-lysine; Trichoderma pseudokoningii [Hu 1994]
- 0.04 mM for L-lysine; Trichoderma viride [Kusakabe 1980]
- 0.04 mM for L-lysine (70 mM potassium phosphate buffer pH 8.0); Trichoderma viride [Danson 2002]
- 0.044 mM for L-ornithine; Trichoderma viride [Kusakabe 1980]
- 0.28 mM for L-lysine (pH 4.0, 50°C, L-lysine oxidase precursor prLysOX); Trichoderma viride [Kitagawa 2021]
- 0.28 mM for L-lysine (pH 7.4, 40°C, mutant enzyme D315A); Trichoderma viride [Kondo 2020]
- 0.4 mM for L-lysine (100 mM potassium phosphate buffer pH 7.4 and 500 mM semicarbazide); Trichoderma viride [Danson 2002]
- 0.46 mM for L-arginine; Trichoderma pseudokoningii [Hu 1994]
- 0.56 mM for L-lysine (pH 7.4, 40°C, mutant enzyme D212A); Trichoderma viride [Kondo 2020]
- 0.625 mM for L-ornithine; Trichoderma viride [Weber 1994]
- 0.68 mM for L-arginine; Trichoderma viride [Weber 1994]
- 0.75 mM for L-ornithine; Trichoderma pseudokoningii [Hu 1994]
- 1.6 mM for O2; Trichoderma viride [Kusakabe 1980]
- 14 mM for L-phenylalanine; Trichoderma viride [Kusakabe 1980]
- 25.5 mM for L-phenylalanine; Trichoderma pseudokoningii [Hu 1994]
- 7.6 mM for L-lysine (pH 7.4, 40°C, mutant enzyme D212A/D315A); Trichoderma viride [Kondo 2020]

kcat:
- 17 s-1 for L-lysine (pH 7.4, 40°C, mutant enzyme D212A/D315A); Trichoderma viride [Kondo 2020]
- 24.3 s-1 for L-lysine (pH 7.4, 40°C, mutant enzyme D315A); Trichoderma viride [Kondo 2020]
- 26.4 s-1 for L-lysine (pH 7.4, 40°C, mutant enzyme D212A); Trichoderma viride [Kondo 2020]
- 59.1 s-1 for L-lysine (pH 7.4, 40°C, recombinant enzyme from Streptomyces lividans); Trichoderma viride [Kondo 2020]
- 6.1 s-1 for L-lysine (pH 4.0, 50°C, L-lysine oxidase precursor prLysOX); Trichoderma viride [Kitagawa 2021]
- 62.8 s-1 for L-lysine (pH 7.4, 40°C, recombinant enzyme from Escherichia coli); Trichoderma viride [Kondo 2020]
- 65.5 s-1 for L-lysine (pH 7.4, 50°C, mature L-lysine oxidase); Trichoderma viride [Kitagawa 2021]

kcat/KM:
- 2.2 mM-1 s-1 for L-lysine (pH 7.4, 40°C, mutant enzyme D212A/D315A); Trichoderma viride [Kondo 2020]
- 22 mM-1 s-1 for L-lysine (pH 4.0, 50°C, L-lysine oxidase precursor prLysOX); Trichoderma viride [Kitagawa 2021]
- 4500 mM-1 s-1 for L-lysine (pH 7.4, 40°C, recombinant enzyme from Streptomyces lividans); Trichoderma viride [Kondo 2020]
- 47 mM-1 s-1 for L-lysine (pH 7.4, 40°C, mutant enzyme D212A); Trichoderma viride [Kondo 2020]
- 4800 mM-1 s-1 for L-lysine (pH 7.4, 40°C, recombinant enzyme from Escherichia coli); Trichoderma viride [Kondo 2020]
- 5000 mM-1 s-1 for L-lysine (pH 7.4, 50°C, mature L-lysine oxidase); Trichoderma viride [Kitagawa 2021]
- 87 mM-1 s-1 for L-lysine (pH 7.4, 40°C, mutant enzyme D315A); Trichoderma viride [Kondo 2020]

Specific activity:
- 0.68 U/ml; Trichoderma viride [Kusakabe 1983]
- 1.2 U/ml; Trichoderma viride [Kusakabe 1980]
- the magnitude of the L-lysine-alpha-oxidase activity is demonstrated as a function of the sources of carbon and nitrogen, the number of conidia forming during the growth is correlates completely with the magnitude of the L-lysine-alpha-oxidase activity; Trichoderma harzianum [Smirnova 1989]
- the method determining activity of L-lysine-alpha-oxidase is designed by replacing the carcinogenic reagent ortho-dianisidine hydrochloride employed in chromogenic mixture by noncarcinogenic tetramethylbenzidine and the optimal conditions for L-lysine-alpha-oxidase assay are determined; Trichoderma harzianum [Senyagin 2020]
- 0.29 µmol/min/mg (culture liquid, at pH 8.0 and 25°C); Trichoderma cf. aureoviride [Arinbasarova 2012a]
- 0.7 µmol/min/mg (substrate: L-lysine, pH 7.4, 40°C, mutant enzyme M67A); Trichoderma viride [Kondo 2020]
- 18.5 µmol/min/mg (substrate: L-lysine, pH 7.4, 40°C, mutant enzyme D212A); Trichoderma viride [Kondo 2020]
- 22.2 µmol/min/mg (substrate: L-lysine, pH 7.4, 40°C, mutant enzyme D315A); Trichoderma viride [Kondo 2020]
- 6.4 µmol/min/mg (substrate: L-lysine, pH 7.4, 40°C, mutant enzyme D212A/D315A); Trichoderma viride [Kondo 2020]
- 61.3 µmol/min/mg; Trichoderma pseudokoningii [Hu 1994]
- 62.5 µmol/min/mg (substrate: L-lysine, pH 7.4, 40°C, recombinant enzyme from Streptomyces lividans); Trichoderma viride [Kondo 2020]
- 66.1 µmol/min/mg (substrate: L-lysine, pH 7.4, 40°C, recombinant enzyme from Escherichia coli); Trichoderma viride [Kondo 2020]
- 66.15 µmol/min/mg; Trichoderma viride [Kusakabe 1980]
- 90 µmol/min/mg; Trichoderma viride [Weber 1994]
- 90 µmol/min/mg (after 310fold purification, at pH 8.0 and 25°C); Trichoderma cf. aureoviride [Arinbasarova 2012a]

Function:
- antimicrobial activity in Rheinheimera sp. due to hydrogen peroxide generated by L-lysine oxidase activity against Gram-positive and Gram-negative bacteria, yeast, algae, and strain GR5 itself, overview. This antimicrobial effect is active only in complex culture media or chemically defined culture media containing L-lysine and can be inhibited by catalase; Rheinheimera sp. [Chen 2010]
- the method determining activity of L-lysine-alpha-oxidase is designed by replacing the carcinogenic reagent ortho-dianisidine hydrochloride employed in chromogenic mixture by noncarcinogenic tetramethylbenzidine and the optimal conditions for L-lysine-alpha-oxidase assay are determined; Trichoderma harzianum [Senyagin 2020]

Expression:
- up-regulated (enzyme expression is induced in submerged culture on wheat bran under salt stress conditions (6% (w/v) NaCl)); Trichoderma cf. aureoviride [Arinbasarova 2012a]
- up-regulated (the synthesis of extracellular enzyme is induced during submerged cultivation on wheat bran under salt stress (maximum after 5-7 days at 6% (w/v) NaCl)); Trichoderma cf. aureoviride [Arinbasarova 2012b]

Localisation:
- extracellular; Trichoderma viride [Kusakabe 1980, Kusakabe 1979a, Kusakabe 1979b]

Source tissue:
- culture condition:wheat bran-grown cell; Trichoderma cf. aureoviride [Arinbasarova 2012b]
- mycelium; Trichoderma cf. aureoviride [Arinbasarova 2012a]

Variants:
- D212A (the Km-value of the mutant enzyme for L-lysine is increased 43fold respectively, to the wild-type enzyme, the kcat-value is slightly decreased. The single mutation does not much affect substrate preference); Trichoderma viride [Kondo 2020]
- D212A/D315A (the Km value of the double mutant variant increases 585fold and kcat/Km decreasea more than 2000fold to the wild-type enzyme. The D212A/D315A double mutation increases relative activity for aromatic L-amino acids (L-phenylalanine, L-tyrosine, and L-tryptophan) and L-arginine while reduced for L-lysine); Trichoderma viride [Kondo 2020]
- D315A (the Km-value of the mutant enzyme for L-lysine is increased 22fold respectively, to the wild-type enzyme, the kcat-value is slightly decreased. The single mutation does not much affect substrate preference); Trichoderma viride [Kondo 2020]
- M67A (activity is greatly reduced and is too low to determine the kinetic parameters for L-lysine); Trichoderma viride [Kondo 2020]

Subunits:
- x * 60000, SDS-PAGE; Trichoderma aureoviride [Lukasheva 2014]
- dimer (2 * 55000, SDS-PAGE); Trichoderma viride [Weber 1994]
- dimer (2 * 56000, SDS-PAGE); Trichoderma viride [Kusakabe 1980]
- dimer (2 * 58000); Trichoderma pseudokoningii [Hu 1994]
- dimer (2 * 60000); Trichoderma aureoviride [Pokrovsky 2021]
- homodimer; Trichoderma viride [Kondo 2020]
- homodimer (2 * 56000, SDS-PAGE); Trichoderma viride [Amano 2015]
- homodimer (2 * 57000-58000, SDS-PAGE); Trichoderma cf. aureoviride, Trichoderma aureoviride [Arinbasarova 2012a, Pokrovsky 2013]
- monomer (1 * 71000, SDS-PAGE); Rheinheimera sp. [Chen 2010]

Molecular weight:
- 110000 Da (gel filtration); Trichoderma viride [Weber 1994]
- 112000-119000 Da (gel filtration, sedimentation equilibrium centrifugation); Trichoderma viride [Kusakabe 1980]
- 115000-116000 Da (gel filtration); Trichoderma cf. aureoviride, Trichoderma aureoviride [Arinbasarova 2012a, Pokrovsky 2013]
- 55000 Da (2 * 55000, SDS-PAGE); Trichoderma viride [Weber 1994]
- 56000 Da (2 * 56000, SDS-PAGE); Trichoderma viride [Kusakabe 1980]
- 58000 Da (2 * 58000); Trichoderma pseudokoningii [Hu 1994]
- 71000 Da (native PAGE); Rheinheimera sp. [Chen 2010]

pH optimum:
- 7; Trichoderma pseudokoningii [Hu 1994]
- 7-10 (the activity of the enzyme does not significantly change in the pH range from 7.0 to 10.0); Trichoderma viride [Kondo 2020]
- 7-7.8 (membrane-immobilized enzyme); Trichoderma viride, Sebastes schlegelii [Endo 2008]
- 7-8 (Tris- and phosphate buffer); Trichoderma viride [Danson 2002]
- 7.4 (assay at); Trichoderma viride [Kusakabe 1979b, Danson 2002]
- 7.4-9.2 (for L-lysine, reaction rate declines markedly below pH 7.0); Trichoderma viride [Kusakabe 1980]
- 7.8-8; Trichoderma aureoviride [Pokrovsky 2013]
- 7.8-8.2; Trichoderma cf. aureoviride [Arinbasarova 2012a]
- 8 (assay at); Trichoderma viride [Kusakabe 1980, Kusakabe 1979a]
- 8-9; Trichoderma viride [Weber 1994]

pH range:
- the Trichoderma strains show different amino acid oxidation activity over a varied pH range; Trichoderma viride, Trichoderma harzianum, Trichoderma longibrachiatum, Trichoderma aureoviride [Smirnova 1989]
- 5-11 (enzyme activity does not fall below 60%, at pH 3.0 the activity is still 30%); Trichoderma viride [Weber 1994]
- 6-9.5 (about 50% activity at pH 6.0, about 80% activity at pH 7.0, 100% activity at pH 8.0, about 85% activity at pH 9.0, about 78% activity at pH 9.5); Trichoderma cf. aureoviride [Arinbasarova 2012a]

Temperature optimum:
- 37 °C (assay at); Trichoderma viride, Trichoderma harzianum, Trichoderma longibrachiatum, Trichoderma aureoviride [Smirnova 1989, Kusakabe 1980, Kusakabe 1979a, Kusakabe 1979b, Danson 2002]
- 50 °C; Trichoderma pseudokoningii, Trichoderma viride [Hu 1994, Weber 1994, Amano 2015]
- 50 °C (for L-lysine); Trichoderma viride [Kusakabe 1980]

Temperature range:
- 30-70 °C (82% relative activity at 30°C, 103% at 50°C and 58°C at 70°C); Trichoderma viride [Kusakabe 1980]

pI:
- 3.68 (isoelectric focusing); Rheinheimera sp. [Chen 2010]
- 4.3 (isoelectric focusing); Trichoderma aureoviride [Pokrovsky 2013]
- 4.35 (isoelectric focusing); Trichoderma viride [Guerrieri 2007]

pH stability:
- stable at extreme pH values; Trichoderma viride [Weber 1994]
- 5-9; Trichoderma pseudokoningii [Hu 1994]
- 5-9 (the biosensor based on lysine oxidase immobilised onto a platinum electrode by glutaraldehyde co-crosslinking with bovine serum albumin pre-incubated in the pH range 5-7 has no significant effect on sensor response at pH 9); Trichoderma viride [Guerrieri 2007]

References:
[Smirnova 1989] Smirnova, I.P.; Berezov, T.T. Substrate specificity of L-amino acid oxidases of certain strains of the genus Trichoderma (1989), Mikrobiologiya, 58, 49-53.
[Kusakabe 1983] Kusakabe, H.; Midorikawa, Y.; Kuninaka, A.; Yoshino, H. Distribution of extracellular oxygen related enzymes in molds (1983), Agric. Biol. Chem., 47, 1385-1387.
[Kusakabe 1980] Kusakabe, H.; Kodama, K.; Kuninaka, A.; Yoshino, H.; Misono, H.; Soda, K. A new antitumor enzyme, L-lysine alpha-oxidase from Trichoderma viride. Purification and enzymological properties (1980), J. Biol. Chem., 255, 976-981.
[Kusakabe 1979a] Kusakabe, H.; Kodama, K.; Kuninaka, A.; Yoshino, H.; Soda, K. Extracellular production of L-lysine alpha-oxidase in wheat bran culture of a strain of Trichoderma viride (1979), Agric. Biol. Chem., 43, 2531-2535.
[Kusakabe 1979b] Kusakabe, H.; Kodama, K.; Machida, H.; Midorikawa, Y.; Kuninaka, A.; Misono, H.; Soda, K. Occurence of a novel enzyme, L-lysine oxidase with antitumor activity in culture of Trichoderma viride (1979), Agric. Biol. Chem., 43, 337-343.
[Hu 1994] Hu, H.M.; Cheng, S.W.; Huang, M.C.; Tang, S.J.; Chang, M.C.; Tsai, Y.C. Purification and characterization of L-lysine oxidase from Trichoderma pseudokonigii and its effect on growth of mouse erythroleukemia cells (1994), Zhongguo Nongye Huaxue Huizhi, 32, 361-371.
[Treshalina 2000] Treshalina, H.M.; Lukasheva, E.V.; Sedakova, L.A.; Firsova, G.A.; Guerassimova, G.K.; Gogichaeva, N.V.; Berezov, T.T. Anticancer enzyme L-lysine alpha-oxidase: properties and application perspectives (2000), Appl. Biochem. Biotechnol., 88, 267-273.
[Weber 1994] Weber, E.; Tonder, K.; Reinbothe, C.; Unverhau, K.; Weide, H.; Aurich, H. L-Lysine alpha-oxidase from Trichoderma viride i4. Purification and characterization (1994), J. Basic Microbiol., 34, 265-276.
[Smirnova 2000] Smirnova, I.P.; Alekseev, S.B.; Diorditsa, S.V.; Vesa, V.S.; Zaitsev, I.Z. Effect of L-lysine-alpha-oxidase on the development of genital herpes infection in guinea pigs (2000), Bull. Exp. Biol. Med., 128, 1226-1228.
[Danson 2002] Danson, J.W.; Trawick, M.L.; Cooper, A.J. Spectrophotometric assays for L-lysine alpha-oxidase and gamma-glutamylamine cyclotransferase (2002), Anal. Biochem., 303, 120-130.
[Lucas-Elio 2006] Lucas-Elio, P.; Gomez, D.; Solano, F.; Sanchez-Amat, A. The antimicrobial activity of marinocine, synthesized by Marinomonas mediterranea, is due to hydrogen peroxide generated by its lysine oxidase activity (2006), J. Bacteriol., 188, 2493-2501.
[Endo 2008] Endo, H.; Hayashi, Y.; Kitani, Y.; Ren, H.; Hayashi, T.; Nagashima, Y. Optical enzyme sensor for determining L-lysine content using L-lysine oxidase from the rockfish Sebastes schlegeli (2008), Anal. Bioanal. Chem., 391, 1255-1261.
[Guerrieri 2007] Guerrieri, A.; Cataldi, T.R.; Ciriello, R. The kinetic and analytical behaviours of an L-lysine amperometric biosensor based on lysine oxidase immobilized onto a platinum electrode by co-crosslinking (2007), Sens. Actuators B Chem., B126, 424-430.
[Chen 2010] Chen, W.; Lin, C.; Sheu, S. Investigating antimicrobial activity in Rheinheimera sp. due to hydrogen peroxide generated by L-lysine oxidase activity (2010), Enzyme Microb. Technol., 46, 487-493.
[Arinbasarova 2012a] Arinbasarova, A.; Ashin, V.; Makrushin, K.; Medentsev, A.; Lukasheva, E.; Berezov, T. Isolation and properties of L-lysine-alpha-oxidase from the fungus Trichoderma cf. aureoviride RIFAI VKM F-4268D (2012), Microbiology, 81, 549-554.
[Arinbasarova 2012b] Arinbasarova, A.; Makrushin, K.; Medentsev, A.; Lukasheva, E.; Berezov, T. Production of extracellular hydrogen peroxide and L-lysine-alpha-oxidase in the process of deep culturing of fungus Trichoderma cf. aureoviride rifai BKM F-4268D under salt stress (2012), Microbiology, 81, 684-687.
[Pokrovsky 2013] Pokrovsky, V.S.; Treshalina, H.M.; Lukasheva, E.V.; Sedakova, L.A.; Medentzev, A.G.; Arinbasarova, A.Y.; Berezov, T.T. Enzymatic properties and anticancer activity of L-lysine alpha-oxidase from Trichoderma cf. aureoviride Rifai BKMF-4268D (2013), Anticancer Drugs, 24, 846-851 .
[Krupyanko 2017] Krupyanko, V.; Medentsev, A.; Lukasheva, E.; Arinbasarova, A. Kinetic characteristics of L-lysine alpha-oxidase from Trichoderma cf. aureoviride Rifai VKM F-4268D Substrate specificity and allosteric effects (2017), Biochem. Biophys. Rep., 9, 9-12 .
[Lukasheva 2014] Lukasheva, E.; Ribakova, Y.; Fedorova, T.; Makletsova, M.; Arinbasarova, A.; Medentzev, A.; Berezov, T. The effect of L-Lysine alpha-oxidase from Trichoderma cf. aureoviride Rifai VKM F-4268D on the rat pheochromocytoma PC12 cell line (2014), Biochemistry (Moscow), 8, 130-133 .
[Shneider 2016] Shneider, Y.A.; Smirnova, I.P.; Karimova, E.V. Inhibition of Tobacco ringspot virus by the culture fluid of L-lysine-alpha-oxidase producing strain (2016), Bull. Exp. Biol. Med., 162, 79-81 .
[Amano 2015] Amano, M.; Mizuguchi, H.; Sano, T.; Kondo, H.; Shinyashiki, K.; Inagaki, J.; Tamura, T.; Kawaguchi, T.; Kusakabe, H.; Imada, K.; Inagaki, K. Recombinant expression, molecular characterization and crystal structure of antitumor enzyme, L-lysine alpha-oxidase from Trichoderma viride (2015), J. Biochem., 157, 549-559 .
[Pokrovsky 2021] Pokrovsky, V.S.; Lukashev, A.N.; Babayeva, G.; Karshieva, S.S.; Arinbasarova, A.Y.; Medentzev, A.G.; Komarova, M.V.; Lukasheva, E.V. Plasma pharmacokinetics and tissue distribution of L-lysine alpha-oxidase from Trichoderma cf. aureoviride RIFAI VKM F- 4268D in mice (2021), Amino Acids, 53, 111-118 .
[Guerrieri 2020] Guerrieri, A.; Ciriello, R.; Bianco, G.; De Gennaro, F.; Frascaro, S. Allosteric enzyme-based biosensors-kinetic behaviours of immobilised L-lysine-alpha-oxidase from Trichoderma viride pH influence and allosteric properties (2020), Biosensors, 10, 145 .
[Senyagin 2020] Senyagin, A.N.; Larichev, A.F.; Smirnova, I.P.; Podoprigora, I.V. A novel express method to determine activity of antitumor enzyme L-lysine-alpha-oxidase of Trichoderma harzianum Rifai F-180 (2020), Bull. Exp. Biol. Med., 169, 119-121 .
[Trisrivirat 2020] Trisrivirat, D.; Lawan, N.; Chenprakhon, P.; Matsui, D.; Asano, Y.; Chaiyen, P. Mechanistic insights into the dual activities of the single active site of L-lysine oxidase/monooxygenase from Pseudomonas sp. AIU 813 (2020), J. Biol. Chem., 295, 11246-11261 .
[Kitagawa 2021] Kitagawa, M.; Ito, N.; Matsumoto, Y.; Saito, M.; Tamura, T.; Kusakabe, H.; Inagaki, K.; Imada, K. Structural basis of enzyme activity regulation by the propeptide of l-lysine alpha-oxidase precursor from Trichoderma viride (2021), J. Struct. Biol., 5, 100044 .
[Lukasheva 2020] Lukasheva, E.V.; Makletsova, M.G.; Lukashev, A.N.; Babayeva, G.; Arinbasarova, A.Y.; Medentsev, A.G. Fungal enzyme L-lysine alpha-oxidase affects the amino acid metabolism in the brain and decreases the polyamine level (2020), Pharmaceuticals, 13, 398 .
[Kondo 2020] Kondo, H.; Kitagawa, M.; Matsumoto, Y.; Saito, M.; Amano, M.; Sugiyama, S.; Tamura, T.; Kusakabe, H.; Inagaki, K.; Imada, K. Structural basis of strict substrate recognition of l-lysine alpha-oxidase from Trichoderma viride (2020), Protein Sci., 29, 2213-2225 .